Cysteine Metabolism in Cricetulus griseus
Subsystem of iCHOv1_DG44, a genome-scale metabolic model of Cricetulus griseus. It holds 18 reactions and 14 genes.
The model file names no subsystems; reactions are grouped by the subsystem or pathway that their identifiers have in BiGG, VMH, KEGG or MetaCyc, so a group may be only a fragment of its pathway.

- Adenosine 5'-phosphosulfate + ATP → ADP + H+ + 3'-Phosphoadenylyl sulfate in the cytosol. Adenylyl-sulfate kinase (EC 2.7.1.25), encoded by LOC100762413 or Papss2.
- 2-Aminoacrylate + NADPH + 3'-Phosphoadenylyl sulfate → L-Cysteate + NADP+ + Adenosine 3',5'-bisphosphate in the cytosol. 2-Aminoacrylate sulfotransferase, no gene assigned.
- L-Cysteate + 2-Oxoglutarate ⇌ 3-Sulfopyruvate + L-Glutamate in the cytosol. L-Cysteate:2-oxoglutarate aminotransferase (EC 2.6.1.1), encoded by Got1.
- NAD+ + Sl L c ⇌ 3-Sulfopyruvate + H+ + NADH in the cytosol. L-sulfolactate dehydrogenase (NAD+) (EC 1.1.1.310), encoded by Mdh1 or Mdh1b.
- 2-Oxoglutarate + L-Cysteine ⇌ L-Glutamate + Mercaptopyruvate in the cytosol. Cysteine transaminase (EC 2.6.1.3, 2.6.1.1), encoded by Got1.
- H+ + Mercaptopyruvate + NADH ⇌ 3-Mercaptolactate + NAD+ in the cytosol. 3-Mercaptolactate:NAD+ oxidoreductase irreversible (EC 1.1.1.27), encoded by LOC100770821 or Ldhb or Uevld or Ldha or LOC100751672.
- L-Cysteine + 3-Mercaptolactate + NAD+ → H+ + 3-mercaptolactate-cysteine disulfide + NADH in the cytosol. 3-mercaptolactate:cysteine reductase, no gene assigned.
- H2O + Adenosine 3',5'-bisphosphate → AMP + Phosphate in the cytosol. 3',5'-bisphosphate nucleotidase (EC 3.1.3.7, 3.1.3.97), encoded by Bpnt1.
- 3'-Phosphoadenylyl sulfate + Reduced thioredoxin → 2 H+ + Adenosine 3',5'-bisphosphate + Sulfite + Oxidized thioredoxin in the cytosol. Phosphoadenylyl-sulfate reductase (thioredoxin) (EC 1.8.4.8), no gene assigned.
- 2 Ferricytochrome c [mitochondria] + H2O [cytosol] + Sulfite [cytosol] → 2 Ferrocytochrome C [mitochondria] + 2 H+ [cytosol] + Sulfate [cytosol]. Sulfite oxidase (EC 1.8.2.1), encoded by Suox.
- Hydrogen cyanide + Thiosulfate ⇌ H+ + Sulfite + Thiocyanate in the mitochondria. Cyanide sulfurtransferase, mitochondrial (EC 2.8.1.1), encoded by Tst.
- 3-Sulfino-L-alanine + 2-Oxoglutarate + H+ → 3-Sulfinopyruvate + L-Glutamate in the cytosol. 3-sulfino-alanine transaminase (irreversible) (EC 2.6.1.1), encoded by Got1.
- 3-Sulfinopyruvate + H2O → H+ + Pyruvate + Sulfite in the cytosol. 3-sulfinopyruvate hydrolase (spotaneous reaction) (EC 3.13.1), no gene assigned.
- L-Cysteine + H2O ⇌ Hydrosulfide + H+ + Ammonium + Pyruvate in the cytosol. L-Cysteine L-homocysteine-lyase (deaminating) Cysteine metabolism EC:4.4.1.1, no gene assigned.
- 3-Sulfino-L-alanine + 2-Oxoglutarate + H+ → 3-Sulfinopyruvate + L-Glutamate in the mitochondria. 3-sulfino-alanine transaminase (irreversible), mitochondrial (EC 2.6.1.1), encoded by Got2.
- 3-Sulfinopyruvate + H2O → H+ + Pyruvate + Sulfite in the mitochondria. 3-sulfinopyruvate hydrolase (spotaneous reaction), mitochondrial (EC 3.13.1), no gene assigned.
- L Cystine + 2 Reduced glutathione ⇌ 2 L-Cysteine + Oxidized glutathione in the cytosol. Glutathione:cystine oxidoreductase (EC 1.8.4.4), no gene assigned.
- Sl L c [cytosol] → Sl L c [extracellular space]. L-sulfolactate transport (cytosol to extracellular), no gene assigned.

Genes: LOC100770821, Ldhb, Uevld, Ldha, LOC100751672, LOC100762413, Papss2, Tst, Got1, Got2, Bpnt1, Mdh1, Mdh1b, Suox